Pathway figure: The miRNA–mRNA interaction networks containing eleven lipid metabolism or deposition related pathways
Paper: MicroRNAs and their regulatory networks in Chinese Gushi chicken abdominal adipose tissue during postnatal late development. Yi Chen, et al. BMC Genomics. 2019;20:778. PMC6815035, Fig. 5
Possible Homo sapiens genes, matched automatically to the figure's text: CAT, PRKAG2, FADS2, CAMKK1, ELOVL1, PLD4, PRKAA2, ACOX1, LCAT, SI

Caption: The miRNA–mRNA interaction networks containing eleven lipid metabolism or deposition related pathways. The dot indicates miRNA, and the box indicates a target gene that had a negative correlation with a given miRNA. Red indicates up-regulated, green indicates down-regulated, and yellow indicates a miRNA that was up-regulated in a given comparison combination and was down-regulated in other comparison combinations. The eleven pathways are fatty acid degradation, fatty acid metabolism, biosynthesis of unsaturated fatty acids, alpha-linolenic acid metabolism, fatty acid biosynthesis, arachidonic acid metabolism, fatty acid elongation, glycerophospholipid metabolism, glycerolipid metabolism, the adipocytokine signaling pathway and the PPAR signaling pathway. The miRNA–mRNA pairs in each pathway are shown in Additional file : Table S3
